Protein TolR (tolR, b0738, UniProt P0ABV6)

Organism: Escherichia coli K-12 MG1655
General function: protein transport
Specific function: Involved in the TonB-independent uptake of group A colicins (colicins A, E1, E2, E3, and K).

Gene Ontology:
Function: bacteriocin transport; integral component of membrane; plasma membrane; protein transport; transporter activity